napabucasin
Rattus norvegicus, Comparative Toxicogenomics Database, MeSH C000621033

Effects on cell and tissue processes:
- napabucasin affects regulation of cellular response to drug, in Microsomes, Liver (PMID 38401715)
- [napabucasin affects regulation of cellular response to drug] which results in decreased metabolism of Ticagrelor, in Microsomes, Liver (PMID 38401715)
- [[napabucasin affects regulation of cellular response to drug] which results in decreased metabolism of Ticagrelor] which results in decreased abundance of AR C124910XX, in Microsomes, Liver (PMID 38401715)
